Candidate Homo sapiens genes, from OCR of the figure and alias matching: NDUFAB1, ACE

Caption: Plausible biosynthetic pathway for 1 and 2.
Paper: Overexpression of Global Regulator Talae1 Leads to the Discovery of New Antifungal Polyketides From Endophytic Fungus Trichoderma afroharzianum. Zhuang Ding, et al. Front Microbiol. 2020;11:622785. PMC7785522, F6
Pathway figure: Plausible biosynthetic pathway for 1 and 2
